5(S),6(R)-7-trihydroxyheptanoic acid, methyl ester
Rattus norvegicus, Comparative Toxicogenomics Database, MeSH C530770

Interactions in context:
- 5(S),6(R)-7-trihydroxyheptanoic acid, methyl ester inhibits the reaction [Lipopolysaccharides results in increased secretion of CXCL8 protein] (PMID 23063943)
- 5(S),6(R)-7-trihydroxyheptanoic acid, methyl ester inhibits the reaction [Lipopolysaccharides results in increased secretion of TNF protein] (PMID 23063943)
